Pathway: L-tryptophan biosynthesis
Organism: Brucella abortus biovar 1 (strain 9-941)

Class: Amino-acid biosynthesis

Sub-pathway: L-tryptophan from chorismate
Step 2 of 5: Anthranilate phosphoribosyltransferase, gene trpD (BruAb1_1146), UniProt Q57CZ9, EC 2.4.2.18
  N-(5-phospho-beta-D-ribosyl)anthranilate + diphosphate = 5-phospho-alpha-D-ribose 1-diphosphate + anthranilate [RHEA:11768]
  Cofactors: Mg(2+)
  Function: Catalyzes the transfer of the phosphoribosyl group of 5-phosphorylribose-1-pyrophosphate (PRPP) to anthranilate to yield N-(5'-phosphoribosyl)-anthranilate (PRA).
  Evidence for the pathway: by sequence model
Step 3 of 5: N-(5'-phosphoribosyl)anthranilate isomerase, gene trpF (BruAb1_2086), UniProt Q57AE9, EC 5.3.1.24
  N-(5-phospho-beta-D-ribosyl)anthranilate = 1-(2-carboxyphenylamino)-1-deoxy-D-ribulose 5-phosphate [RHEA:21540]
  Evidence for the pathway: by sequence model
Step 4 of 5: Indole-3-glycerol phosphate synthase, gene trpC (BruAb1_1147), UniProt Q57CZ8, EC 4.1.1.48
  1-(2-carboxyphenylamino)-1-deoxy-D-ribulose 5-phosphate + H(+) = (1S,2R)-1-C-(indol-3-yl)glycerol 3-phosphate + CO2 + H2O [RHEA:23476]
  Evidence for the pathway: by sequence model
Step 5 of 5: Tryptophan synthase alpha chain, gene trpA (BruAb1_2083), UniProt Q57AF2, EC 4.2.1.20
  (1S,2R)-1-C-(indol-3-yl)glycerol 3-phosphate + L-serine = D-glyceraldehyde 3-phosphate + L-tryptophan + H2O [RHEA:10532]
  Evidence for the pathway: by sequence model
Step 5 of 5: Tryptophan synthase beta chain, gene trpB (BruAb1_2085), UniProt Q57AF0, EC 4.2.1.20
  (1S,2R)-1-C-(indol-3-yl)glycerol 3-phosphate + L-serine = D-glyceraldehyde 3-phosphate + L-tryptophan + H2O [RHEA:10532]
  Cofactors: pyridoxal 5'-phosphate
  Function: The beta subunit is responsible for the synthesis of L-tryptophan from indole and L-serine.
  Evidence for the pathway: by sequence model
